MNXR168485: reaction in the MetaNetX namespace

Reaction: 1-(9Z-octadecenoyl)-sn-glycero-3-phosphoethanolamine (MNXM32955) + 1,2-di-(9Z)-octadecenoyl-3-octadecanoyl-sn-glycerol (MNXM730413) = 1-(9Z-octadecenoyl)-2-octadecanoyl-sn-glycero-3-phosphoethanolamine (MNXM71688) + 1,2-di-(9Z-octadecenoyl)-sn-glycerol (MNXM741599)
Mass and charge balanced.
Compounds:
- 1-(9Z-octadecenoyl)-sn-glycero-3-phosphoethanolamine (MNXM32955; chebi:74971), C23H46NO7P, charge 0, SMILES CCCCCCCC/C=C\CCCCCCCC(=O)OC[C@@H](O)COP(=O)([O-])OCC[NH3+]
- 1,2-di-(9Z)-octadecenoyl-3-octadecanoyl-sn-glycerol (MNXM730413; chebi:77686), C57H106O6, charge 0, SMILES CCCCCCCC/C=C\CCCCCCCC(=O)OC[C@H](COC(=O)CCCCCCCCCCCCCCCCC)OC(=O)CCCCCCC/C=C\CCCCCCCC
- 1-(9Z-octadecenoyl)-2-octadecanoyl-sn-glycero-3-phosphoethanolamine (MNXM71688; chebi:84234), C41H80NO8P, charge 0, SMILES CCCCCCCC/C=C\CCCCCCCC(=O)OC[C@H](COP(=O)([O-])OCC[NH3+])OC(=O)CCCCCCCCCCCCCCCCC
- 1,2-di-(9Z-octadecenoyl)-sn-glycerol (MNXM741599; chebi:52333), C39H72O5, charge 0, SMILES CCCCCCCC/C=C\CCCCCCCC(=O)OC[C@H](CO)OC(=O)CCCCCCC/C=C\CCCCCCCC

The same reaction in each source database:
- Rhea 44252: 1-(9Z-octadecenoyl)-2-octadecanoyl-sn-glycero-3-phosphoethanolamine + 1,2-di-(9Z-octadecenoyl)-sn-glycerol = 1,2-di-(9Z)-octadecenoyl-3-octadecanoyl-sn-glycerol + 1-(9Z-octadecenoyl)-sn-glycero-3-phosphoethanolamine
